RHEA:67000: phloroisovalerophenone synthase

Enzyme classification: EC 2.3.1.156, phloroisovalerophenone synthase
Equation: 2-methylpropanoyl-CoA + 3 malonyl-CoA + 3 H(+) = phlorisobutanophenone + 3 CO2 + 4 CoA
Left side:
- 2-methylpropanoyl-CoA [isobutyryl-CoA(4−)]: CHEBI:57338; formula C25H38N7O17P3S, charge -4; SMILES CC(C)C(=O)SCCNC(=O)CCNC(=O)[C@H](O)C(C)(C)COP(=O)([O-])OP(=O)([O-])OC[C@H]1O[C@@H](n2cnc3c(N)ncnc32)[C@H](O)[C@@H]1OP(=O)([O-])[O-]
- 3 x malonyl-CoA [malonyl-CoA(5−)]: CHEBI:57384; formula C24H33N7O19P3S, charge -5; SMILES CC(C)(COP(=O)([O-])OP(=O)([O-])OC[C@H]1O[C@@H](n2cnc3c(N)ncnc32)[C@H](O)[C@@H]1OP(=O)([O-])[O-])[C@@H](O)C(=O)NCCC(=O)NCCSC(=O)CC(=O)[O-]
- 3 x H(+) [hydron]: CHEBI:15378; formula H, charge 1; SMILES [H+]
Right side:
- phlorisobutanophenone [2-isobutyrylphloroglucinol]: CHEBI:133419; formula C10H12O4, charge 0; SMILES CC(C)C(=O)c1c(O)cc(O)cc1O
- 3 x CO2 [carbon dioxide]: CHEBI:16526; formula CO2, charge 0; SMILES O=C=O
- 4 x CoA [coenzyme A(4−)]: CHEBI:57287; formula C21H32N7O16P3S, charge -4; SMILES CC(C)(COP(=O)([O-])OP(=O)([O-])OC[C@H]1O[C@@H](n2cnc3c(N)ncnc32)[C@H](O)[C@@H]1OP(=O)([O-])[O-])[C@@H](O)C(=O)NCCC(=O)NCCS
Reaction SMILES (left to right): CC(C)C(=O)SCCNC(=O)CCNC(=O)[C@H](O)C(C)(C)COP(=O)([O-])OP(=O)([O-])OC[C@H]1O[C@@H](N2C=NC3=C2N=CN=C3N)[C@H](O)[C@@H]1OP(=O)([O-])[O-].CC(C)(COP(=O)([O-])OP(=O)([O-])OC[C@H]1O[C@@H](N2C=NC3=C2N=CN=C3N)[C@H](O)[C@@H]1OP(=O)([O-])[O-])[C@@H](O)C(=O)NCCC(=O)NCCSC(=O)CC(=O)[O-].CC(C)(COP(=O)([O-])OP(=O)([O-])OC[C@H]1O[C@@H](N2C=NC3=C2N=CN=C3N)[C@H](O)[C@@H]1OP(=O)([O-])[O-])[C@@H](O)C(=O)NCCC(=O)NCCSC(=O)CC(=O)[O-].CC(C)(COP(=O)([O-])OP(=O)([O-])OC[C@H]1O[C@@H](N2C=NC3=C2N=CN=C3N)[C@H](O)[C@@H]1OP(=O)([O-])[O-])[C@@H](O)C(=O)NCCC(=O)NCCSC(=O)CC(=O)[O-].[H+].[H+].[H+]>>CC(C)C(=O)C1=C(O)C=C(O)C=C1O.O=C=O.O=C=O.O=C=O.CC(C)(COP(=O)([O-])OP(=O)([O-])OC[C@H]1O[C@@H](N2C=NC3=C2N=CN=C3N)[C@H](O)[C@@H]1OP(=O)([O-])[O-])[C@@H](O)C(=O)NCCC(=O)NCCS.CC(C)(COP(=O)([O-])OP(=O)([O-])OC[C@H]1O[C@@H](N2C=NC3=C2N=CN=C3N)[C@H](O)[C@@H]1OP(=O)([O-])[O-])[C@@H](O)C(=O)NCCC(=O)NCCS.CC(C)(COP(=O)([O-])OP(=O)([O-])OC[C@H]1O[C@@H](N2C=NC3=C2N=CN=C3N)[C@H](O)[C@@H]1OP(=O)([O-])[O-])[C@@H](O)C(=O)NCCC(=O)NCCS.CC(C)(COP(=O)([O-])OP(=O)([O-])OC[C@H]1O[C@@H](N2C=NC3=C2N=CN=C3N)[C@H](O)[C@@H]1OP(=O)([O-])[O-])[C@@H](O)C(=O)NCCC(=O)NCCS
Status: approved, chemically balanced.
Cross-references: MetaCyc RXN-7805; KEGG R11584

Enzymes curated in Swiss-Prot (1 proteins, 1 organisms):
- Humulus lupulus (European hop): VPS, Phloroisovalerophenone synthase (O80400; physiological direction left-to-right; experimental; PMID:15170123)

Literature: PMID:26169681, PMID:10336650, PMID:9883590
